Urea cycle in Brucella abortus biovar 1 (strain 9-941)

Class: Nitrogen metabolism

Sub-pathway: L-ornithine and urea from L-arginine
Step 1 of 1: Arginase, gene arcB (BruAb2_0333), UniProt P0A2Y1, EC 3.5.3.1
  L-arginine + H2O = urea + L-ornithine [RHEA:20569]
  Cofactors: Mn(2+)
  Evidence for the pathway: by similarity
